CSTF2 (cleavage stimulation factor, 3 pre-RNA, subunit 2, 64kDa)
Signalling relations curated in SPIKE. Organism: Homo sapiens.

- Member of: CstF (complex)
- Upstream: ATM regulates (effect not stated) CSTF2 by phosphorylation [Matsuoka 2007, PMID 17525332]
- Upstream: SYMPK activates (+) CSTF2 by physical interaction [Proudfoot 2011, PMID 21896654]
- Interacts with: FEZ1 (IP) [PMID 16169070, 16713569]; SYMPK (IP) [PMID 16713569]; CHD3 (IP) [PMID 16169070, 16713569]; UBQLN4 (IP) [PMID 16713569]; CPSF2 (IP) [PMID 18688255]; ELP1 (IP) [PMID 16169070, 16713569]; SUB1 (Y2H) [PMID 17145710]; PCF11 (IP) [PMID 16713569]; CEP126 (Y2H) [PMID 16169070, 17145710]; RABAC1 (IP) [PMID 16713569]; KAT5 (IP) [PMID 16169070, 16713569]; CSTF3 (IP) [PMID 16713569]; ERG28 (IP) [PMID 16169070, 16713569]; IMMT (IP) [PMID 16169070, 16713569]; TXNDC9 (IP) [PMID 16713569]; MAF1 (IP) [PMID 16713569]; BARX1 (IP) [PMID 16713569]; EPHX1 (IP) [PMID 16713569]; UBQLN1 (IP) [PMID 16189514, 16713569]; EEF1G (IP) [PMID 16169070, 16713569]; ECH1 (IP) [PMID 16169070, 16713569]; DDX1 (IP) [PMID 16713569]; BAG6 (IP) [PMID 16169070, 16713569]; MSI1 (IP) [PMID 16713569]